Reaction: gamma-Linolenyl carnitine (MNXM1372333) [side 1] = gamma-Linolenyl carnitine (MNXM1372333) [side 2]
Mass and charge balanced. Transport between compartments.
Compounds:
- gamma-Linolenyl carnitine (MNXM1372333; chebi:165634), C25H43NO4, charge 0, SMILES CCCCC/C=C\C/C=C\C/C=C\CCCCC(=O)O[C@@H](CCC(=O)[O-])[N+](C)(C)C

The same reaction in each source database:
- BiGG: Gamma-linolenyl carnitine [mitochondrion] = Gamma-linolenyl carnitine [cytosol]
- VMH: gamma-linolenyl carnitine [cytosol] => gamma-linolenyl carnitine [mitochondrion]

Names: Transport into the mitochondria (carnitine)

Source identifiers: BiGG LNLNCGCRNt, VMH LNLNCGCRNt
MetaNetX MNXR101113
